EC 3.5.1.98: histone deacetylase (BRENDA) (part 8 of 9)
Reaction: hydrolysis of an N6-acetyl-lysine residue of a histone to yield a deacetylated histone

Wagner, F.F.; Weiwer, M.; Steinbacher, S.; Schomburg, A.; Reinemer, P.; Gale, J.P.; Campbell, A.J.; Fisher, S.L.; Zhao, W.N.; Reis, S.A.; Hennig, K.M.; Thomas, M.; Mueller, P.; Jefson, M.R.; Fass, D.M.; Haggarty, S.J.; Zhang, Y.L.; Holson, E.B. Kinetic and structural insights into the binding of histone deacetylase 1 and 2 (HDAC1, 2) inhibitors (2016), Bioorg. Med. Chem., 24, 4008-4015 .
Organisms: Homo sapiens
Protein: HDAC3 (O15379), HDAC1 (Q13547), HDAC2 (Q92769)
Substrates and products: enzyme assay using carboxyfluorescein (FAM)-labeled acetylated or trifluoroacetylated peptide substrates in vitro, and in a cell-based assay by measuring H3K9 and H4K12 acetylation changes in primary mouse neuronal culture
Metals and ions: Zn2+ (bound in the catalytic pocket)
Inhibitors (-): (1R,5S)-N-(4-amino-4'-fluoro[1,1'-biphenyl]-3-yl)-6-oxabicyclo[3.1.1]heptane-3-carboxamide (i.e. BRD7232, inhibition kinetics; i.e. BRD7232, possesses kinetic selectivity for isozyme HDAC1 versus HDAC2, inhibition kinetics; inhibition kinetics); (2R)-N-(4-amino-4'-fluoro[1,1'-biphenyl]-3-yl)oxane-2-carboxamide; (2S)-N-(4-amino-4'-fluoro[1,1'-biphenyl]-3-yl)oxane-2-carboxamide; determination of structure-activity and structure-kinetic relationships of a series of selective ortho-aminoanilide inhibitors of histone deacetylase isozymes (HDACs) 1 and 2, overview. Measurements of increases in neuronal histone acetylation in mouse fore-brain primary neuronal cultures induced by HDAC inhibitor compounds. Analysis of the stability of the compounds in murine plasma and liver microsomes; determination of structure-activity and structure-kinetic relationships of a series of selective ortho-aminoanilide inhibitors of histone deacetylase isozymes (HDACs) 1 and 2, overview. Measurements of increases in neuronal histone acetylation in mouse fore-brain primary neuronal cultures induced by HDAC inhibitor compounds. Analysis of the stability of the compounds in murine plasma and liver microsomes; determination of structure-activity and structure-kinetic relationships of a series of selective ortho-aminoanilide inhibitors of histone deacetylase isozymes (HDACs) 1 and 2, overview. Measurements of increases in neuronal histone acetylation in mouse fore-brain primary neuronal cultures induced by HDAC inhibitor compounds. Analysis of the stability of the compounds in murine plasma and liver microsomes; N-(4-amino-3'-fluoro[1,1'-biphenyl]-3-yl)oxane-4-carboxamide; N-(4-amino-4'-chloro[1,1'-biphenyl]-3-yl)oxane-4-carboxamide; N-(4-amino-4'-fluoro[1,1'-biphenyl]-3-yl)-3,4-dihydro-1H-2-benzopyran-3-carboxamide; N-(4-amino-4'-fluoro[1,1'-biphenyl]-3-yl)-3,4-dihydro-2H-1-benzopyran-3-carboxamide; N-(4-amino-4'-fluoro[1,1'-biphenyl]-3-yl)-3-oxabicyclo[3.1.0]hexane-6-carboxamide; N-(4-amino-4'-fluoro[1,1'-biphenyl]-3-yl)oxane-3-carboxamide; N-(4-amino-4'-fluoro[1,1'-biphenyl]-3-yl)oxane-4-carboxamide (i.e. BRD4884, coordinates to the Zn2+ ion via the free aniline -NH2, completing its tetrahedral coordination sphere in addition to the side chains of Asp181, His183, and Asp269 with the anilide carbonyl oxygen situated at a distance of 2.8 A to the Zn2+ ion. The anilide-NH of BRD4884 forms an H-bond to the backbone carbonyl oxygen of Gly154. The 11 A lipophilic channel harbors the tetrahydropyran moiety of BRD4884 making Van Der Waals contacts with the channel wall. The tetrahydropyran ring adopts a preferential chair conformation allowing the pyran oxygen atom to form a hydrogen bond (3.5 A) with a conserved water at the surface of HDAC2, inhibition kinetics; i.e. BRD4884, possesses kinetic selectivity for isozyme HDAC1 versus HDAC2, inhibition kinetics; inhibition kinetics); N-(4-amino[1,1'-biphenyl]-3-yl)oxane-4-carboxamide; N-[2-amino-5-(pyridin-3-yl)phenyl]oxane-4-carboxamide; N-[2-amino-5-(pyridin-4-yl)phenyl]oxane-4-carboxamide; N-[4-amino-4'-(trifluoromethyl)[1,1'-biphenyl]-3-yl]oxane-4-carboxamide
IC50: 0.00002 mM for N-(4-amino-4'-fluoro[1,1'-biphenyl]-3-yl)oxane-4-carboxamide (pH 7.4, 22°C, HDAC1 isozyme); 0.000045 mM for N-(4-amino-4'-fluoro[1,1'-biphenyl]-3-yl)-3,4-dihydro-1H-2-benzopyran-3-carboxamide (pH 7.4, 22°C, HDAC1 isozyme); 0.000062 mM for N-(4-amino-4'-fluoro[1,1'-biphenyl]-3-yl)oxane-4-carboxamide (pH 7.4, 22°C, HDAC2 isozyme); 0.000072 mM for N-(4-amino-4'-fluoro[1,1'-biphenyl]-3-yl)-3,4-dihydro-2H-1-benzopyran-3-carboxamide (pH 7.4, 22°C, HDAC1 isozyme); 0.000119 mM for N-(4-amino[1,1'-biphenyl]-3-yl)oxane-4-carboxamide (pH 7.4, 22°C, HDAC1 isozyme); 0.000119 mM for N-(4-amino-4'-fluoro[1,1'-biphenyl]-3-yl)-3,4-dihydro-1H-2-benzopyran-3-carboxamide (pH 7.4, 22°C, HDAC2 isozyme); 0.000123 mM for N-(4-amino-4'-fluoro[1,1'-biphenyl]-3-yl)-3-oxabicyclo[3.1.0]hexane-6-carboxamide (pH 7.4, 22°C, HDAC1 isozyme); 0.000156 mM for N-(4-amino-4'-fluoro[1,1'-biphenyl]-3-yl)-3,4-dihydro-2H-1-benzopyran-3-carboxamide (pH 7.4, 22°C, HDAC2 isozyme); 0.000168 mM for (1R,5S)-N-(4-amino-4'-fluoro[1,1'-biphenyl]-3-yl)-6-oxabicyclo[3.1.1]heptane-3-carboxamide (pH 7.4, 22°C, HDAC2 isozyme); 0.000192 mM for (1R,5S)-N-(4-amino-4'-fluoro[1,1'-biphenyl]-3-yl)-6-oxabicyclo[3.1.1]heptane-3-carboxamide (pH 7.4, 22°C, HDAC1 isozyme); 0.000219 mM for N-(4-amino-4'-fluoro[1,1'-biphenyl]-3-yl)-3-oxabicyclo[3.1.0]hexane-6-carboxamide (pH 7.4, 22°C, HDAC2 isozyme); 0.000312 mM for N-(4-amino[1,1'-biphenyl]-3-yl)oxane-4-carboxamide (pH 7.4, 22°C, HDAC2 isozyme); 0.000467 mM for (2R)-N-(4-amino-4'-fluoro[1,1'-biphenyl]-3-yl)oxane-2-carboxamide (pH 7.4, 22°C, HDAC1 isozyme); 0.00109 mM for N-(4-amino-4'-fluoro[1,1'-biphenyl]-3-yl)oxane-4-carboxamide (pH 7.4, 22°C, HDAC3 isozyme); 0.00122 mM for N-(4-amino-4'-fluoro[1,1'-biphenyl]-3-yl)oxane-3-carboxamide (pH 7.4, 22°C, HDAC1 isozyme); 0.00129 mM for (2R)-N-(4-amino-4'-fluoro[1,1'-biphenyl]-3-yl)oxane-2-carboxamide (pH 7.4, 22°C, HDAC2 isozyme); 0.00142 mM for N-[2-amino-5-(pyridin-4-yl)phenyl]oxane-4-carboxamide (pH 7.4, 22°C, HDAC2 isozyme); 0.00143 mM for (2S)-N-(4-amino-4'-fluoro[1,1'-biphenyl]-3-yl)oxane-2-carboxamide (pH 7.4, 22°C, HDAC1 isozyme); 0.00145 mM for (1R,5S)-N-(4-amino-4'-fluoro[1,1'-biphenyl]-3-yl)-6-oxabicyclo[3.1.1]heptane-3-carboxamide (pH 7.4, 22°C, HDAC1 isozyme); 0.00145 mM for (2S)-N-(4-amino-4'-fluoro[1,1'-biphenyl]-3-yl)oxane-2-carboxamide (pH 7.4, 22°C, HDAC2 isozyme); 0.00149 mM for N-(4-amino-4'-fluoro[1,1'-biphenyl]-3-yl)-3-oxabicyclo[3.1.0]hexane-6-carboxamide (pH 7.4, 22°C, HDAC3 isozyme); 0.00152 mM for N-(4-amino-4'-chloro[1,1'-biphenyl]-3-yl)oxane-4-carboxamide (pH 7.4, 22°C, HDAC1 isozyme); 0.00159 mM for (1R,5S)-N-(4-amino-4'-fluoro[1,1'-biphenyl]-3-yl)-6-oxabicyclo[3.1.1]heptane-3-carboxamide (pH 7.4, 22°C, HDAC2 isozyme); 0.00228 mM for (1R,5S)-N-(4-amino-4'-fluoro[1,1'-biphenyl]-3-yl)-6-oxabicyclo[3.1.1]heptane-3-carboxamide (pH 7.4, 22°C, HDAC3 isozyme); 0.00235 mM for N-[2-amino-5-(pyridin-4-yl)phenyl]oxane-4-carboxamide (pH 7.4, 22°C, HDAC1 isozyme); 0.00253 mM for N-(4-amino-4'-chloro[1,1'-biphenyl]-3-yl)oxane-4-carboxamide (pH 7.4, 22°C, HDAC2 isozyme); 0.00385 mM for N-(4-amino[1,1'-biphenyl]-3-yl)oxane-4-carboxamide (pH 7.4, 22°C, HDAC3 isozyme); 0.00473 mM for N-(4-amino-4'-fluoro[1,1'-biphenyl]-3-yl)oxane-3-carboxamide (pH 7.4, 22°C, HDAC2 isozyme); 0.00559 mM for N-(4-amino-4'-fluoro[1,1'-biphenyl]-3-yl)oxane-3-carboxamide (pH 7.4, 22°C, HDAC1 isozyme); 0.00573 mM for (2R)-N-(4-amino-4'-fluoro[1,1'-biphenyl]-3-yl)oxane-2-carboxamide (pH 7.4, 22°C, HDAC3 isozyme); 0.00595 mM for (2S)-N-(4-amino-4'-fluoro[1,1'-biphenyl]-3-yl)oxane-2-carboxamide (pH 7.4, 22°C, HDAC3 isozyme); 0.00626 mM for N-(4-amino-4'-fluoro[1,1'-biphenyl]-3-yl)oxane-3-carboxamide (pH 7.4, 22°C, HDAC3 isozyme); 0.00645 mM for N-[2-amino-5-(pyridin-3-yl)phenyl]oxane-4-carboxamide (pH 7.4, 22°C, HDAC1 isozyme); 0.00656 mM for N-(4-amino-4'-fluoro[1,1'-biphenyl]-3-yl)oxane-3-carboxamide (pH 7.4, 22°C, HDAC2 isozyme); 0.00732 mM for N-[2-amino-5-(pyridin-3-yl)phenyl]oxane-4-carboxamide (pH 7.4, 22°C, HDAC2 isozyme)
IC50: 0.00967 mM for N-(4-amino-3'-fluoro[1,1'-biphenyl]-3-yl)oxane-4-carboxamide (pH 7.4, 22°C, HDAC1 isozyme); 0.0123 mM for N-(4-amino-3'-fluoro[1,1'-biphenyl]-3-yl)oxane-4-carboxamide (pH 7.4, 22°C, HDAC2 isozyme); 0.0137 mM for (1R,5S)-N-(4-amino-4'-fluoro[1,1'-biphenyl]-3-yl)-6-oxabicyclo[3.1.1]heptane-3-carboxamide (pH 7.4, 22°C, HDAC3 isozyme); 0.0142 mM for N-(4-amino-4'-chloro[1,1'-biphenyl]-3-yl)oxane-4-carboxamide (pH 7.4, 22°C, HDAC3 isozyme); 0.0198 mM for N-(4-amino-4'-fluoro[1,1'-biphenyl]-3-yl)oxane-3-carboxamide (pH 7.4, 22°C, HDAC3 isozyme); 0.0208 mM for N-[2-amino-5-(pyridin-3-yl)phenyl]oxane-4-carboxamide (pH 7.4, 22°C, HDAC3 isozyme); 0.0259 mM for N-(4-amino-4'-fluoro[1,1'-biphenyl]-3-yl)-3,4-dihydro-1H-2-benzopyran-3-carboxamide (pH 7.4, 22°C, HDAC3 isozyme); 0.0267 mM for N-[4-amino-4'-(trifluoromethyl)[1,1'-biphenyl]-3-yl]oxane-4-carboxamide (pH 7.4, 22°C, HDAC1 isozyme); 0.033 mM for N-[4-amino-4'-(trifluoromethyl)[1,1'-biphenyl]-3-yl]oxane-4-carboxamide (pH 7.4, 22°C, above, HDAC2 isozyme); 0.033 mM for N-(4-amino-3'-fluoro[1,1'-biphenyl]-3-yl)oxane-4-carboxamide (pH 7.4, 22°C, above, HDAC3 isozyme); 0.033 mM for N-(4-amino-4'-fluoro[1,1'-biphenyl]-3-yl)-3,4-dihydro-2H-1-benzopyran-3-carboxamide (pH 7.4, 22°C, above, HDAC3 isozyme); 0.033 mM for N-[2-amino-5-(pyridin-4-yl)phenyl]oxane-4-carboxamide (pH 7.4, 22°C, above, HDAC3 isozyme); 0.033 mM for N-[4-amino-4'-(trifluoromethyl)[1,1'-biphenyl]-3-yl]oxane-4-carboxamide (pH 7.4, 22°C, above, HDAC3 isozyme)
pH optimum: 7.4 (assay at)
Temperature optimum: 22 °C (assay at room temperature)
Names used: HDAC1; HDAC2; HDAC3; histone deacetylase 1; histone deacetylase 2; histone deacetylase 3

Tomimoto, K.; Akao, T.; Fukuda, H. Histone deacetylases in sake yeast affect fermentation characteristics (2019), Biosci. Biotechnol. Biochem., 83, 1498-1505 .
Organisms: Saccharomyces cerevisiae, Saccharomyces cerevisiae ATCC 204508
Protein: RPD3 (P32561), HDA1 (P53973) (RPD3 (P32561): sake strain Kyokai No 701 and diverse deletion mutants; HDA1 (P53973): sake strain Kyokai No 701 and diverse deletion mutants) [Saccharomyces cerevisiae, Saccharomyces cerevisiae ATCC 204508]
Function: malfunction (K701 rpd3DELTA and K701 hda1DELTA alter the response to oxygen of isoamyl acetate production) [Saccharomyces cerevisiae]; malfunction (transcript levels of ILV2, ILV3 and ILV5 are elevated in Rpd3L-deficient strains (rpd3DELTA, ume1DELTA, dep1DELTA, and sds3DELTA) but not in Rpd3S-single deficient strain (rco1DELTA and eaf3DELTA) compared to wild-type K701. The transcript levels of ATF2, a minor alcohol acetyltransferase, are higher in the rpd3DELTA and ume1DELTA strains than in the parental strain. K701 rpd3DELTA and K701 hda1DELTA alter the response to oxygen of isoamyl acetate production) [Saccharomyces cerevisiae]; transcript analysis of genes responsible for the production of flavor components [Saccharomyces cerevisiae]; physiological function (HDAC genes are non-essential in yeast, functional analysis of genes, RPD3, HDA1, SIR2, and HST1 in the Sake yeast strain Kyokai No. 701 (K701). RPD3 and Hda1 are translation regulatory proteins and histone deacetylases. Rpd3 and Hda1 may regulate isoamyl acetate production via oxygen in a Rox1-independent manner. Yeast HDACs, and maybe also HAT and their regulatory subunits, are keys to determine fermentation characteristics, and these genes may be an important target for improvement of yeast strains used for alcoholic beverage production) [Saccharomyces cerevisiae]; physiological function (HDAC genes are non-essential in yeast, functional analysis of genes, RPD3, HDA1, SIR2, and HST1 in the Sake yeast strain Kyokai No. 701 (K701). RPD3 and Hda1 are translation regulatory proteins and histone deacetylases. Rpd3L-dependent regulation of genes ILV2, ILV3 and ILV5. Rpd3 and Hda1 may regulate isoamyl acetate production via oxygen in a Rox1-independent manner. Yeast HDACs, and maybe also HAT and their regulatory subunits, are keys to determine fermentation characteristics, and these genes may be an important target for improvement of yeast strains used for alcoholic beverage production) [Saccharomyces cerevisiae]
Variants: establishment of HDAC RPD3 and accessory protein gene-disrupted strains, sake strain 701 with deleted gened encoding for other transcription regulatory proteins, e.g. RPD3, HDA1, SDS3, DEP1, and UME1, and NAD-dependent protein deacetylases, e.g. HST1, and quantitative real-time PCR of fusel alcohol or acetate ester synthesis related-genes in these strains, overview. Evaluation of sake fermenatation with the mutant strains, small-scale sake production test [Saccharomyces cerevisiae]
Cloning: gene hda1 [Saccharomyces cerevisiae]; gene rpd3 [Saccharomyces cerevisiae]
Names used: hda1 [Saccharomyces cerevisiae]; RPD3 [Saccharomyces cerevisiae]

Stefan, A.; Calonghi, N.; Schipani, F.; Dal Piaz, F.; Sartor, G.; Hochkoeppler, A. Purification of active recombinant human histone deacetylase 1 (HDAC1) overexpressed in Escherichia coli (2018), Biotechnol. Lett., 40, 1355-1363 .
Organisms: Homo sapiens
Protein: HDAC1 (Q13547)
Substrates and products: substrate are acetate-labeled histones from HT-29 cells
Function: evolution (human histone deacetylases belong to all three known classes, class I: HDAC1, HDAC2, HDAC3, HDAC8, class II: HDAC4, HDAC5, HDAC6, HDAC7, HDAC9, HDAC10, and class III: HDAC11); similar histones substrate conversion is observed in the presence of octameric and monomeric enzyme; physiological function (histone deacetylases (HDACs) are specifically responsible for the deacetylation of lysine residues at the N-terminal regions of the core histones (H2A, H2B, H3 and H4). In addition, HDACs may deacetylate other non-histone proteins and thus are involved in several cellular processes (e.g. differentiation, apoptosis, cancer development))
Subunits: dimer (2 * 55000, recombinant enzyme, SDS-PAGE); similar histones substrate conversion is observed in the presence of octameric and monomeric enzyme
Molecular weight: 110000 Da (dimeric recombinant enzyme, gel filtration)
pH optimum: 8 (assay at)
Temperature optimum: 37 °C (assay at)
Cloning: a synthetic gene coding for HDAC1 is optimised for Escherichia coli codon usage, cloning into pBADHisB, generating vector pBAD-rHDAC1, and recombinant overexpression in Escherichia coli strain TOP10, method evaluation. The overexpression of HDAC1 is induced for 15 h at 30°C with 1.3 mM arabinose, when bacterial populations reach an OD600 equal to 0.8-0.9
Purification: recombinant HDAC1 from Escherichia coli strain TOP10 by anion exchange chromatography, ultrafiltration, heparin affinity chromatography, poly-L-lysine affinity chromatography, and gel filtration. The effects of chaotropic species, weak kosmotropes, amino acids, reducing or denaturing agents, detergents, alcohols, and saturated fatty acids are tested to dissociate the protein aggregates, overview
Names used: HDAC1; histone deacetylase 1

Yang, C.; Shen, W.; Chen, H.; Chu, L.; Xu, Y.; Zhou, X.; Liu, C.; Chen, C.; Zeng, J.; Liu, J.; Li, Q.; Gao, C.; Charron, J.B.; Luo, M. Characterization and subcellular localization of histone deacetylases and their roles in response to abiotic stresses in soybean (2018), BMC Plant Biol., 18, 226 .
Organisms: Glycine max
Protein: HDA15 (A0A0R0FIH2), HDA13 (A0A0R0H2W2), A0A0R0JU82, A0A0R0K0I2, I1JB12, HDA6 (I1JZJ1), HDA7 (I1K037), HDA11 (I1LFN1), HDA12 (I1LKU7), HDA14 (I1LTZ2), HDA2 (I1LWR2), HDA16 (I1MTD8), HDA17 (I1MUF8), HDA18 (I1MXC3), HDA9 (K7K0Q1), HDA3 (K7KKZ9), HDA4 (K7KL00), HDA8 (K7KR69)
Function: evolution (GmHDACs fall into three major groups previously named RPD3/HDA1, SIR2, and HD2, phylogenetic analysis. Chromosomal localization and duplications of HDAC genes in soybean, overview); physiological function (histone deacetylases play roles in response to abiotic stresses in soybean. Histone deacetylases (HDACs) function as key epigenetic factors in repressing the expression of genes in multiple aspects of plant growth, development and plant response to abiotic or biotic stresses. Differential changes in GmHDACs transcripts accumulation occur in response to several abiotic cues, indicating that these epigenetic modifiers might potentially be part of a dynamic transcriptional response to stress in soybean. The levels of histone marks associated with plant HDACs are modulated by cold and heat in this legume)
Expression: responses of GmHDACs to abscisic acid (ABA) treatment, which is the most important stress-protective phytohormone, differ. Two HD2 family genes (GmHDT2 and GmHDT4) are induced and two RPD3/HDA1 family genes (GmHDA8 and GmHDA16) are markedly suppressed, the expression of five other HDAC genes (GmHDA6, 13, 14, GmSRT2 and GmSRT4) is only slightly modulated. The status of H3K4me2 and H3K4me3 is also modulated by the both cold and heat treatments. High levels of H3K4me2 and low levels of H3K4me3 are observed following cold treatment. The level of H3K4me2 is upregulated in response to heat stress, while this treatment only has a mild effect on H3K4me3 levels
Localisation: chloroplast (isozyme GmHDA10); chloroplast (isozyme GmHDA14); chloroplast (isozyme GmHDA16); chloroplast (isozyme GmHDA3); chloroplast (isozyme GmHDA8); cytoplasm (isozyme GmHDA1); cytoplasm (isozyme GmHDA10); cytoplasm (isozyme GmHDA11); cytoplasm (isozyme GmHDA12); cytoplasm (isozyme GmHDA13); cytoplasm (isozyme GmHDA14); cytoplasm (isozyme GmHDA15); cytoplasm (isozyme GmHDA17); cytoplasm (isozyme GmHDA18); cytoplasm (isozyme GmHDA2); cytoplasm (isozyme GmHDA3); cytoplasm (isozyme GmHDA4); cytoplasm (isozyme GmHDA5); cytoplasm (isozyme GmHDA6); cytoplasm (isozyme GmHDA9); mitochondrion (isozyme GmHDA13); GmHDACs fall into three major groups previously named RPD3/HDA1, SIR2, and HD2; nucleus (isozyme GmHDA1); nucleus (isozyme GmHDA11); nucleus (isozyme GmHDA12); nucleus (isozyme GmHDA15); nucleus (isozyme GmHDA16); nucleus (isozyme GmHDA17); nucleus (isozyme GmHDA18); nucleus (isozyme GmHDA2); nucleus (isozyme GmHDA5); nucleus (isozyme GmHDA6); nucleus (isozyme GmHDA7); nucleus (isozyme GmHDA8); nucleus (isozyme GmHDA9)
Source tissue: cotyledon (of 5-day-old plants); epicotyl (of 5-day-old plants); flower (young); hypocotyl (of 5-day-old plants); leaf (of 14-day-old plants); GmHDACs fall into three major groups previously named RPD3/HDA1, SIR2, and HD2. Real-time quantitative PCR tissue distribution analysis, differential expression across various tissues; root (of 5-day-old plants); seed; seedling; stem (of 14-day-old plants)
Subunits: x * 41180, sequence calculation; x * 22260, sequence calculation; x * 26740, sequence calculation; x * 38500, sequence calculation; x * 45280, sequence calculation; x * 45540, sequence calculation; x * 48940, sequence calculation; x * 52180, sequence calculation; x * 52920, sequence calculation; x * 53300, sequence calculation; x * 55950, sequence calculation; x * 55960, sequence calculation; x * 56120, sequence calculation; x * 56280, sequence calculation; x * 59600, sequence calculation; x * 72990, sequence calculation; x * 73040, sequence calculation; domain architecture of HDACs in soybean, overview
pI: 4.98 (sequence calculation); 5.04 (sequence calculation); 5.06 (sequence calculation); 5.22 (sequence calculation); 5.24 (sequence calculation); 5.25 (sequence calculation); 5.26 (sequence calculation); 5.28 (sequence calculation); 5.3 (sequence calculation); 5.35 (sequence calculation); 5.44 (sequence calculation); 5.91 (sequence calculation); 6.09 (sequence calculation); 6.29 (sequence calculation); 6.31 (sequence calculation); 7.39 (sequence calculation); 8.88 (sequence calculation)
Cloning: 28 HDAC genes from soybean genome are identified, which are asymmetrically distributed on 12 chromosomes, genotyping and phylogenetic analysis, genetic structure, real-time quantitative PCR enzyme expression analysis, recombinant expression of YFP-tagged isozymes in transgenic Glycine max, gene GmHDA1 is located on chromosome 1; 28 HDAC genes from soybean genome are identified, which are asymmetrically distributed on 12 chromosomes, genotyping and phylogenetic analysis, genetic structure, real-time quantitative PCR enzyme expression analysis, recombinant expression of YFP-tagged isozymes in transgenic Glycine max, gene GmHDA10 is located on chromosome 6; 28 HDAC genes from soybean genome are identified, which are asymmetrically distributed on 12 chromosomes, genotyping and phylogenetic analysis, genetic structure, real-time quantitative PCR enzyme expression analysis, recombinant expression of YFP-tagged isozymes in transgenic Glycine max, gene GmHDA11 is located on chromosome 11; 28 HDAC genes from soybean genome are identified, which are asymmetrically distributed on 12 chromosomes, genotyping and phylogenetic analysis, genetic structure, real-time quantitative PCR enzyme expression analysis, recombinant expression of YFP-tagged isozymes in transgenic Glycine max, gene GmHDA12 is located on chromosome 11; 28 HDAC genes from soybean genome are identified, which are asymmetrically distributed on 12 chromosomes, genotyping and phylogenetic analysis, genetic structure, real-time quantitative PCR enzyme expression analysis, recombinant expression of YFP-tagged isozymes in transgenic Glycine max, gene GmHDA13 is located on chromosome 12; 28 HDAC genes from soybean genome are identified, which are asymmetrically distributed on 12 chromosomes, genotyping and phylogenetic analysis, genetic structure, real-time quantitative PCR enzyme expression analysis, recombinant expression of YFP-tagged isozymes in transgenic Glycine max, gene GmHDA14 is located on chromosome 12; 28 HDAC genes from soybean genome are identified, which are asymmetrically distributed on 12 chromosomes, genotyping and phylogenetic analysis, genetic structure, real-time quantitative PCR enzyme expression analysis, recombinant expression of YFP-tagged isozymes in transgenic Glycine max, gene GmHDA15 is located on chromosome 17; 28 HDAC genes from soybean genome are identified, which are asymmetrically distributed on 12 chromosomes, genotyping and phylogenetic analysis, genetic structure, real-time quantitative PCR enzyme expression analysis, recombinant expression of YFP-tagged isozymes in transgenic Glycine max, gene GmHDA16 is located on chromosome 17; 28 HDAC genes from soybean genome are identified, which are asymmetrically distributed on 12 chromosomes, genotyping and phylogenetic analysis, genetic structure, real-time quantitative PCR enzyme expression analysis, recombinant expression of YFP-tagged isozymes in transgenic Glycine max, gene GmHDA17 is located on chromosome 17; 28 HDAC genes from soybean genome are identified, which are asymmetrically distributed on 12 chromosomes, genotyping and phylogenetic analysis, genetic structure, real-time quantitative PCR enzyme expression analysis, recombinant expression of YFP-tagged isozymes in transgenic Glycine max, gene GmHDA18 is located on chromosome 17; 28 HDAC genes from soybean genome are identified, which are asymmetrically distributed on 12 chromosomes, genotyping and phylogenetic analysis, genetic structure, real-time quantitative PCR enzyme expression analysis, recombinant expression of YFP-tagged isozymes in transgenic Glycine max, gene GmHDA2 is located on chromosome 4; 28 HDAC genes from soybean genome are identified, which are asymmetrically distributed on 12 chromosomes, genotyping and phylogenetic analysis, genetic structure, real-time quantitative PCR enzyme expression analysis, recombinant expression of YFP-tagged isozymes in transgenic Glycine max, gene GmHDA3 is located on chromosome 4; 28 HDAC genes from soybean genome are identified, which are asymmetrically distributed on 12 chromosomes, genotyping and phylogenetic analysis, genetic structure, real-time quantitative PCR enzyme expression analysis, recombinant expression of YFP-tagged isozymes in transgenic Glycine max, gene GmHDA4 is located on chromosome 4
Cloning: 28 HDAC genes from soybean genome are identified, which are asymmetrically distributed on 12 chromosomes, genotyping and phylogenetic analysis, genetic structure, real-time quantitative PCR enzyme expression analysis, recombinant expression of YFP-tagged isozymes in transgenic Glycine max, gene GmHDA5 is located on chromosome 5; 28 HDAC genes from soybean genome are identified, which are asymmetrically distributed on 12 chromosomes, genotyping and phylogenetic analysis, genetic structure, real-time quantitative PCR enzyme expression analysis, recombinant expression of YFP-tagged isozymes in transgenic Glycine max, gene GmHDA6 is located on chromosome 5; 28 HDAC genes from soybean genome are identified, which are asymmetrically distributed on 12 chromosomes, genotyping and phylogenetic analysis, genetic structure, real-time quantitative PCR enzyme expression analysis, recombinant expression of YFP-tagged isozymes in transgenic Glycine max, gene GmHDA7 is located on chromosome 5; 28 HDAC genes from soybean genome are identified, which are asymmetrically distributed on 12 chromosomes, genotyping and phylogenetic analysis, genetic structure, real-time quantitative PCR enzyme expression analysis, recombinant expression of YFP-tagged isozymes in transgenic Glycine max, gene GmHDA8 is located on chromosome 5; 28 HDAC genes from soybean genome are identified, which are asymmetrically distributed on 12 chromosomes, genotyping and phylogenetic analysis, genetic structure, real-time quantitative PCR enzyme expression analysis, recombinant expression of YFP-tagged isozymes in transgenic Glycine max, gene GmHDA9 is located on chromosome 6
Names used: Glyma.01 g245100 (locus name); Glyma.04 g000200 (locus name); Glyma.04 g187000 (locus name); Glyma.04 g187100 (locus name); Glyma.05 g012900 (locus name); Glyma.05 g021400 (locus name); Glyma.05 g040600 (locus name); Glyma.05 g192600 (locus name); Glyma.06 g000100 (locus name); Glyma.06 g178700 (locus name); Glyma.11 g000300 (locus name); Glyma.11 g187800 (locus name); Glyma.12 g086700 (locus name); Glyma.12 g188200 (locus name); Glyma.17 g078000 (locus name); Glyma.17 g085700 (locus name); Glyma.17 g120900 (locus name); Glyma.17 g229600 (locus name); GmHDA1; GmHDA10; GmHDA11; GmHDA12; GmHDA13; GmHDA14; GmHDA15; GmHDA16; GmHDA17; GmHDA18; GmHDA2; GmHDA3; GmHDA4; GmHDA5; GmHDA6; GmHDA7; GmHDA8; GmHDA9; GmHDAC; HDAC

Yang, Z.; Shen, M.; Tang, M.; Zhang, W.; Cui, X.; Zhang, Z.; Pei, H.; Li, Y.; Hu, M.; Bai, P.; Chen, L. Discovery of 1,2,4-oxadiazole-containing hydroxamic acid derivatives as histone deacetylase inhibitors potential application in cancer therapy (2019), Eur. J. Med. Chem., 178, 116-130 .
Organisms: Homo sapiens
Protein: HDAC1 (Q13547), HDAC6 (Q9UBN7)
Inhibitors (-): (E)-3-(2-(((3-(1-benzylpiperidin-4-yl)-1,2,4-oxadiazol-5-yl)methyl)(methyl)amino)pyrimidin-5-yl)-N-hydroxyacrylamide (55% inhibition at 100 nM; 65% inhibition at 100 nM); (E)-N-hydroxy-3-(2-(methyl((3-(1-(4-methylbenzyl)piperidin-4-yl)-1,2,4-oxadiazol-5-yl)methyl)amino)pyrimidin-5-yl)acrylamide (60% inhibition at 100 nM; 61% inhibition at 100 nM); 2-(((3-(1-(2,4-difluorobenzyl)piperidin-4-yl)-1,2,4-oxadiazol-5-yl)methyl)(methyl)amino)-N-hydroxypyrimidine-5-carboxamide (66% inhibition at 100 nM; 88% inhibition at 100 nM); 2-(((3-(1-(2-chloro-4-fluorobenzyl)piperidin-4-yl)-1,2,4-oxadiazol-5-yl)methyl)(methyl)amino)-N-hydroxypyrimidine-5-carboxamide (49% inhibition at 100 nM; 73% inhibition at 100 nM); 2-(((3-(1-(2-chlorobenzyl)piperidin-4-yl)-1,2,4-oxadiazol-5-yl)methyl)(methyl)amino)-N-hydroxypyrimidine-5-carboxamide (55% inhibition at 100 nM; 93% inhibition at 100 nM); 2-(((3-(1-(2-fluorobenzyl)piperidin-4-yl)-1,2,4-oxadiazol-5-yl)methyl)(methyl)amino)-N-hydroxypyrimidine-5-carboxamide (44% inhibition at 100 nM; 84% inhibition at 100 nM); 2-(((3-(1-(4-cyanobenzyl)piperidin-4-yl)-1,2,4-oxadiazol-5-yl)methyl)(methyl)amino)-N-hydroxypyrimidine-5-carboxamide (38% inhibition at 100 nM; 68% inhibition at 100 nM); 2-(((3-(1-(4-fluorobenzyl)piperidin-4-yl)-1,2,4-oxadiazol-5-yl)methyl)(methyl)amino)-N-hydroxypyrimidine-5-carboxamide (65% inhibition at 100 nM; 92% inhibition at 100 nM); 2-(((3-(1-benzylpiperidin-4-yl)-1,2,4-oxadiazol-5-yl)methyl)(methyl)amino)-N-hydroxypyrimidine-5-carboxamide (63% inhibition at 100 nM; 96% inhibition at 100 nM); 2-(4-((3-(1-benzylpiperidin-4-yl)-1,2,4-oxadiazol-5-yl)methoxy)phenyl)-N-hydroxyacetamide (18% inhibition at 100 nM; 35% inhibition at 100 nM); 3-(4-((3-(1-(2,4-difluorobenzyl)piperidin-4-yl)-1,2,4-oxadiazol-5-yl)methoxy)phenyl)-N-hydroxyacrylamide (35% inhibition at 100 nM; 74% inhibition at 100 nM); 3-(4-((3-(1-(2-chlorobenzyl)piperidin-4-yl)-1,2,4-oxadiazol-5-yl)methoxy)phenyl)-N-hydroxyacrylamide (59% inhibition at 100 nM; 8% inhibition at 100 nM); 3-(4-((3-(1-(2-cyanobenzyl)piperidin-4-yl)-1,2,4-oxadiazol-5-yl)methoxy)phenyl)-N-hydroxyacrylamide (36% inhibition at 100 nM; 65% inhibition at 100 nM); 3-(4-((3-(1-(2-fluorobenzyl)piperidin-4-yl)-1,2,4-oxadiazol-5-yl)methoxy)phenyl)-N-hydroxyacrylamide (31% inhibition at 100 nM; 68% inhibition at 100 nM); 3-(4-((3-(1-(3,4-difluorobenzyl)piperidin-4-yl)-1,2,4-oxadiazol-5-yl)methoxy)phenyl)-N-hydroxyacrylamide (17% inhibition at 100 nM; 60% inhibition at 100 nM); 3-(4-((3-(1-(3-fluorobenzyl)piperidin-4-yl)-1,2,4-oxadiazol-5-yl)methoxy)phenyl)-N-hydroxyacrylamide (35% inhibition at 100 nM; 73% inhibition at 100 nM); 3-(4-((3-(1-(4-bromobenzyl)piperidin-4-yl)-1,2,4-oxadiazol-5-yl)methoxy)phenyl)-N-hydroxyacrylamide (58% inhibition at 100 nM; 6% inhibition at 100 nM); 3-(4-((3-(1-(4-fluorobenzyl)piperidin-4-yl)-1,2,4-oxadiazol-5-yl)methoxy)phenyl)-N-hydroxyacrylamide (38% inhibition at 100 nM; 75% inhibition at 100 nM); 3-(4-((3-(1-allylpiperidin-4-yl)-1,2,4-oxadiazol-5-yl)methoxy)phenyl)-N-hydroxyacrylamide (34% inhibition at 100 nM; 66% inhibition at 100 nM); 3-(4-((3-(1-allylpiperidin-4-yl)-1,2,4-oxadiazol-5-yl)methoxy)phenyl)-N-hydroxypropanamide (15% inhibition at 100 nM; 4% inhibition at 100 nM); 3-(4-((3-(1-benzylpiperidin-4-yl)-1,2,4-oxadiazol-5-yl)methoxy)phenyl)-N- hydroxypropanamide (11% inhibition at 100 nM; 22% inhibition at 100 nM); 3-(4-((3-(1-benzylpiperidin-4-yl)-1,2,4-oxadiazol-5-yl)methoxy)phenyl)-N-hydroxyacrylamide (35% inhibition at 100 nM; 71% inhibition at 100 nM); 4-((3-(1-benzylpiperidin-4-yl)-1,2,4-oxadiazol-5-yl)methoxy)-N-hydroxybenzamide (29% inhibition at 100 nM; 66% inhibition at 100 nM); belinostat (i.e. PXD-101; i.e. PXD-101); chidamide; series of HDAC inhibitors, using 1,2,4-oxadiazole-containing as the cap group, are synthesized and evaluated in vitro, inhibitory effects and inhibition of diverse cancer cells, overview. Pharmacokinetic studies. Most HDAC inhibitors always have three parts: a cap group used as a selective vector, a ZBG group to bind with the Zn2+ ion, and a linker region that traditionally allows the ZBG group stretch into the catalytic binding; series of HDAC inhibitors, using 1,2,4-oxadiazole-containing as the cap group, are synthesized and evaluated in vitro, inhibitory effects and inhibition of diverse cancer cells, overview. Pharmacokinetic studies. Most HDAC inhibitors always have three parts: a cap group used as a selective vector, a ZBG group to bind with the Zn2+ ion, and a linker region that traditionally allows the ZBG group stretch into the catalytic binding
Inhibitors (-): N-hydroxy-2-(methyl((3-(1-(3-methylbenzyl)piperidin-4-yl)-1,2,4-oxadiazol-5-yl)methyl)amino)pyrimidine-5-carboxamide (54% inhibition at 100 nM; 93% inhibition at 100 nM); N-hydroxy-2-(methyl((3-(1-(4-(trifluoromethyl)benzyl)piperidin-4-yl)-1,2,4-oxadiazol-5-yl)methyl)amino)pyrimidine-5-carboxamide (30% inhibition at 100 nM; 62% inhibition at 100 nM); N-hydroxy-2-(methyl((3-(1-(4-methylbenzyl)piperidin-4-yl)-1,2,4-oxadiazol-5-yl)methyl)amino)pyrimidine-5-carboxamide (71% inhibition at 100 nM; 96% inhibition at 100 nM); N-hydroxy-3-(4-((3-(1-(2-methylbenzyl)piperidin-4-yl)-1,2,4-oxadiazol-5-yl)methoxy)phenyl)acrylamide (14% inhibition at 100 nM; 68% inhibition at 100 nM); N-hydroxy-3-(4-((3-(1-(2-nitrobenzyl)piperidin-4-yl)-1,2,4-oxadiazol-5-yl)methoxy)phenyl)acrylamide (19% inhibition at 100 nM; 63% inhibition at 100 nM); N-hydroxy-3-(4-((3-(1-(3-methylbenzyl)piperidin-4-yl)-1,2,4-oxadiazol-5-yl)methoxy)phenyl)acrylamide (25% inhibition at 100 nM; 73% inhibition at 100 nM); N-hydroxy-3-(4-((3-(1-(4-methoxybenzyl)piperidin-4-yl)-1,2,4-oxadiazol-5-yl)methoxy)phenyl)acrylamide (36% inhibition at 100 nM; 75% inhibition at 100 nM); N-hydroxy-3-(4-((3-(1-(4-methylbenzyl)piperidin-4-yl)-1,2,4-oxadiazol-5-yl)methoxy)phenyl)acrylamide (32% inhibition at 100 nM; 76% inhibition at 100 nM); N-hydroxy-3-(4-((3-(1-(4-methylbenzyl)piperidin-4-yl)-1,2,4-oxadiazol-5-yl)methoxy)phenyl)propanamide (12% inhibition at 100 nM; 28% inhibition at 100 nM); N-hydroxy-3-(4-((3-(1-propylpiperidin-4-yl)-1,2,4-oxadiazol-5-yl)methoxy)phenyl)acrylamide (40% inhibition at 100 nM; 69% inhibition at 100 nM); N-hydroxy-3-(4-((3-(1-propylpiperidin-4-yl)-1,2,4-oxadiazol-5-yl)methoxy)phenyl)propanamide (13% inhibition at 100 nM; 5% inhibition at 100 nM); panobinostat (i.e. LBH-589; i.e. LBH-589); romidepsin (i.e. FK-228; i.e. FK-228); SAHA (i.e. vorinostat; i.e. vorinostat)
IC50: 12.1 mM for N-hydroxy-2-(methyl((3-(1-(4-methylbenzyl)piperidin-4-yl)-1,2,4-oxadiazol-5-yl)methyl)amino)pyrimidine-5-carboxamide (pH and temperature not specified in the publication); 22 mM for 2-(((3-(1-(4-fluorobenzyl)piperidin-4-yl)-1,2,4-oxadiazol-5-yl)methyl)(methyl)amino)-N-hydroxypyrimidine-5-carboxamide (pH and temperature not specified in the publication); 27.6 mM for 2-(((3-(1-benzylpiperidin-4-yl)-1,2,4-oxadiazol-5-yl)methyl)(methyl)amino)-N-hydroxypyrimidine-5-carboxamide (pH and temperature not specified in the publication); 34.3 mM for 2-(((3-(1-(2,4-difluorobenzyl)piperidin-4-yl)-1,2,4-oxadiazol-5-yl)methyl)(methyl)amino)-N-hydroxypyrimidine-5-carboxamide (pH and temperature not specified in the publication); 47.3 mM for N-hydroxy-2-(methyl((3-(1-(3-methylbenzyl)piperidin-4-yl)-1,2,4-oxadiazol-5-yl)methyl)amino)pyrimidine-5-carboxamide (pH and temperature not specified in the publication); 48.3 mM for 2-(((3-(1-(2-chlorobenzyl)piperidin-4-yl)-1,2,4-oxadiazol-5-yl)methyl)(methyl)amino)-N-hydroxypyrimidine-5-carboxamide (pH and temperature not specified in the publication); 98.6 mM for 2-(((3-(1-(2-fluorobenzyl)piperidin-4-yl)-1,2,4-oxadiazol-5-yl)methyl)(methyl)amino)-N-hydroxypyrimidine-5-carboxamide (pH and temperature not specified in the publication); 115.7 mM for 2-(((3-(1-(2-chloro-4-fluorobenzyl)piperidin-4-yl)-1,2,4-oxadiazol-5-yl)methyl)(methyl)amino)-N-hydroxypyrimidine-5-carboxamide (pH and temperature not specified in the publication); 116.6 mM for 2-(((3-(1-(4-cyanobenzyl)piperidin-4-yl)-1,2,4-oxadiazol-5-yl)methyl)(methyl)amino)-N-hydroxypyrimidine-5-carboxamide (pH and temperature not specified in the publication); 207 mM for N-hydroxy-2-(methyl((3-(1-(4-(trifluoromethyl)benzyl)piperidin-4-yl)-1,2,4-oxadiazol-5-yl)methyl)amino)pyrimidine-5-carboxamide (pH and temperature not specified in the publication); 292.5 mM for (E)-N-hydroxy-3-(2-(methyl((3-(1-(4-methylbenzyl)piperidin-4-yl)-1,2,4-oxadiazol-5-yl)methyl)amino)pyrimidin-5-yl)acrylamide (pH and temperature not specified in the publication); 547.3 mM for (E)-3-(2-(((3-(1-benzylpiperidin-4-yl)-1,2,4-oxadiazol-5-yl)methyl)(methyl)amino)pyrimidin-5-yl)-N-hydroxyacrylamide (pH and temperature not specified in the publication)
Function: enzyme structure homology modelling
Source tissue: Jeko-1 cell; RAJI cell
Application: medicine (1,2,4-oxadiazole-containing hydroxamic acid derivatives are discovered as histone deacetylase inhibitors for potential application in cancer therapy)
Names used: HDAC1; HDAC6